# TCF3 fusion partner
KEGG ortholog K11670
Symbol: TEPT, INO80F

[Pathways]
ATP-dependent chromatin remodeling (map03082)

[Functional classification]
KEGG Orthology (KO) > Brite Hierarchies > Protein families: genetic information processing > Chromosome and associated proteins
Chromosome and associated proteins > Eukaryotic type > Chromatin remodeling factors > INO80 complex

[Genes in model organisms]
Homo sapiens (human): TFPT
Mus musculus (house mouse): Tfpt
Rattus norvegicus (rat): Tfpt
Danio rerio (zebrafish): tfpt

[References]
Franchini C et al. Apoptosis promoted by up-regulation of TFPT (TCF3 fusion partner) appears p53 independent, cell type restricted and cell density influenced. Apoptosis 11:2217-24 (2006) PMID:17041757
